Pathway: 7,8-dihydroneopterin triphosphate biosynthesis
Organism: Neurospora crassa (strain ATCC 24698 / 74-OR23-1A / CBS 708.71 / DSM 1257 / FGSC 987)

Class: Cofactor biosynthesis

Sub-pathway: 7,8-dihydroneopterin triphosphate from GTP
Step 1 of 1: GTP cyclohydrolase 1, gene gch-1, UniProt P51599, EC 3.5.4.16
  GTP + H2O = 7,8-dihydroneopterin 3'-triphosphate + formate + H(+) [RHEA:17473]
  Regulation: GTP shows a positive allosteric effect, and tetrahydrobiopterin inhibits the enzyme activity.
  Function: GTP cyclohydrolase 1 is the first enzyme in the biosynthetic pathway leading to folic acid.
